ZNF429: pathway-derived functional interactions
Reactome functional interaction network. Organism: Homo sapiens.

ZNF429 is acted on by [expression control] RFX5.